Pathway: L-histidine degradation into L-glutamate
Organism: Ruegeria sp. (strain TM1040) (Silicibacter sp.)

Class: Amino-acid degradation

Sub-pathway: N-formimidoyl-L-glutamate from L-histidine
Step 3 of 3: Imidazolonepropionase, gene hutI (TM1040_3004), UniProt Q1GC80, EC 3.5.2.7
  4-imidazolone-5-propanoate + H2O = N-formimidoyl-L-glutamate [RHEA:23660]
  Cofactors: Zn(2+), Fe(3+)
  Location: Cytoplasm
  Function: Catalyzes the hydrolytic cleavage of the carbon-nitrogen bond in imidazolone-5-propanoate to yield N-formimidoyl-L-glutamate. It is the third step in the universal histidine degradation pathway.
  Evidence for the pathway: by sequence model
